Ferlin;Other
Organism: Homo sapiens
Source: Almen2009, classes

Members (5):
1. DYSF, FER1L5, FER1L6, MYOF, OTOF